Cdhr2
Organism: Mus musculus
Protein name: Cadherin-related family member 2

Receptors in cell-cell communication lists:
- Cdhr5 (Cadherin-related family member 5): listed by NicheNet v1; predicted